Relations of Homo sapiens GTSE1 in Comparative Toxicogenomics Database, through Pathway Commons
Pathway Commons computed the links between genes from records about chemicals. Many just mean that two genes share a chemical or a treatment in the cited papers.

GTSE1 has its expression controlled by ESR1 [PMID 18310284]; ESR2 [PMID 18310284]; INS [PMID 28628672]; NOG [PMID 27188386].
GTSE1 has its state changed by OGA.
GTSE1 is affected by 3-isobutyl-1-methyl-7H-xanthine [PMID 28628672]; Aflatoxin B2 alpha [PMID 30157460]; Arsenic [PMID 19945496, 21291286]; Copper [PMID 20971185, 30911355]; Enterolactone [PMID 19167446]; FR900359 [PMID 37730182]; N-Nitrosopyrrolidine [PMID 32234424]; N-methyl-4-phenylpyridinium [PMID 24810058]; Resveratrol [PMID 19167446, 23137833]; aflatoxin B1 [PMID 30157460, 32234424]; all-trans-retinoic acid [PMID 16249480, 33167477]; azathioprine [PMID 22623647]; benzo[a]pyrene [PMID 26238291]; benzo[a]pyrene diol epoxide I [PMID 20018196, 20382639]; bis(2-chloroethyl) sulfide [PMID 25102026]; bisphenol A [PMID 25181051, 28628672, 29275510]; cadmium atom [PMID 21120746]; caffeine [PMID 35688186]; calcitriol [PMID 21592394]; cannabidiol [PMID 36519830]; chelator [PMID 30911355]; cobalt dichloride [PMID 19320972, 19376846, 24386269]; copper(II) oxide [PMID 22077320]; copper(II) sulfate [PMID 19549813]; coumarin [PMID 35688186].
GTSE1 is affected by coumestrol [PMID 18310284, 19167446]; crocidolite asbestos [PMID 29523930]; cyclosporin A [PMID 19159671, 20106945, 21632981, 25562108]; dexamethasone [PMID 23137833, 28628672]; diallyl trisulfide [PMID 34995734]; dicrotophos [PMID 28302478]; dimethylarsinous acid [PMID 19945496]; dorsomorphin [PMID 27188386]; doxorubicin [PMID 30031762]; enzyme inhibitor [PMID 23301498]; genistein [PMID 18847459]; hexadecanoic acid [PMID 28073184]; hydrogen peroxide [PMID 20044591]; indometacin [PMID 28628672]; leflunomide [PMID 24136188, 28988120]; methyl methanesulfonate [PMID 23649840]; methylmercury chloride [PMID 23179753, 26272509, 27188386]; niclosamide [PMID 28284560]; ozone [PMID 35430440]; paclitaxel [PMID 15907983]; paracetamol [PMID 22230336, 29067470, 33387578]; perfluorononanoic acid [PMID 32588087]; perfluorooctanoic acid [PMID 36326898]; phenethyl isothiocyanate [PMID 26678675]; potassium dichromate [PMID 23718831].
GTSE1 is affected by progesterone [PMID 21795739]; propanal [PMID 26079696]; sodium arsenite [PMID 28595984, 29301061, 34032870]; sunitinib [PMID 31533062]; testosterone [PMID 21592394]; trichostatin A [PMID 23770000]; triclosan [PMID 30510588]; troglitazone [PMID 19140230]; tunicamycin [PMID 22378314]; valproic acid [PMID 28001369].